RHEA:25552: stemar-13-ene synthase

Enzyme classification: EC 4.2.3.33, stemar-13-ene synthase
Equation: 9alpha-copalyl diphosphate = stemar-13-ene + diphosphate
Left side:
- 9alpha-copalyl diphosphate [5α,9β,10α-labda-8(20),13-dien-15-yl diphosphate(3−)]: CHEBI:58622; formula C20H33O7P2, charge -3; SMILES C=C1CC[C@H]2C(C)(C)CCC[C@]2(C)[C@@H]1CC/C(C)=C/COP(=O)([O-])OP(=O)([O-])[O-]
Right side:
- stemar-13-ene: CHEBI:50069; formula C20H32, charge 0; SMILES CC1=C[C@@H]2CC[C@H]3C(C)(C)CCC[C@]3(C)[C@@]23CC[C@@H]1C3
- diphosphate [diphosphate(3−)]: CHEBI:33019; formula HO7P2, charge -3; SMILES O=P([O-])([O-])OP(=O)([O-])O
Reaction SMILES (left to right): [H][C@@]12CCC(=C)[C@@H](CC/C(C)=C/COP(=O)([O-])OP(=O)([O-])[O-])[C@@]1(C)CCCC2(C)C>>[H][C@@]12CC[C@@]3([H])C=C(C)[C@@H]4CC[C@]3(C4)[C@@]1(C)CCCC2(C)C.O=P([O-])([O-])OP(=O)([O-])O
Status: approved, chemically balanced.
Gene Ontology function: GO:0034278 stemar-13-ene synthase activity
Cross-references: MetaCyc RXN-4882; KEGG R09115

Enzymes curated in Swiss-Prot (1 proteins, 1 organisms):
- Oryza sativa subsp. japonica (Rice): KSL8, Stemar-13-ene synthase (Q6BDZ9)

Literature: PMID:15280039, PMID:8651702
